MNXR119916: reaction in the MetaNetX namespace

Reaction: a dialkyl-thiosulfinate + H2O = 2 an S-alkylsulfenate
Not balanced or not checked.
Compounds:
- a dialkyl-thiosulfinate (MNXM148788; metacycM:CPD-17425), C2H4OS2*2, charge 0, SMILES [*]CSS(=O)C[*]
- H2O (WATER; mnx:WATER), H2O, charge 0, SMILES [H]O[H]
- an S-alkylsulfenate (MNXM737192; metacycM:Alkyl-Sulfenates), CH3OS*, charge 0, SMILES [*]CSO

The same reaction in each source database:
- MetaCyc RXN-16175: 2 an S-alkylsulfenate => a dialkyl-thiosulfinate + H2O
